Pathway figure: Convergence of Developmental Origins and Oncogenic Pathways in Malignant Brain Tumors
Paper: Convergence of Developmental Origins and Oncogenic Pathways in Malignant Brain Tumors. Q. Richard Lu, et al. Wiley Interdiscip Rev Dev Biol. ;8(4):e342-e342. PMC6565468, F1
Automatic matches of the figure's words to Homo sapiens gene names (unchecked): APC, PC, HGF, EGF, EGFR, NF1, IDH2, IDH1, MTOR, CDK6, CDK4, MDM2, OLIG2, TET1, TET2, CDK2, CDK1, MYCN

Caption: A) Multipotent NSCs have capability to self-renew and differentiate into different fate-restricted progenitors. Under genetic and epigenetic alterations, these progenitor cells could be transformed into malignant tumors including gliomas from NSC, OPC or APC as well as medulloblastomas from NPCs.B) A hierarchical model for tumor cell evolution and plasticity to generate distinct tumor-forming cells and tumor heterogeneity gained after tumor initiation.C) Malignant transformation of GBM is the result of different driver pathway alterations. RTK signaling pathway activation mediated by extracellular signal (growth factors, cytokines, and hormones) promotes cell cycling for tumorigenesis. Besides, point mutation of histone 3 (H3K27M, H3G34R/V) and up-regulation of oncogenic factors, like MYC(N) and AURK, which lead to tumor cell proliferation. Moreover, IDH mutations later Krebs cycle in mitochondria, which further alter activity of downstream epigenetic regulators, including TET1/2 and KDM, leading to methylation alterations for DNA and nucleosome states susceptible to for tumorigenesis. GBM, glioblastoma; NSCs, neural stem cells; NPC, neuron progenitor cell; APC, astrocyte progenitor cell; OPC, oligodendrocyte progenitor cell; RTK, receptor tyrosine kinase; MYC, myelocytomatosis viral oncogene; AURK, aurora kinase; IDH, Isocitrate dehydrogenase; TET, Tet oncogene; KDM, lysine(K)-specific demethylase.
